RHEA:36487: N(1)-aminopropylagmatine synthase

Enzyme classification: EC 2.5.1.104, N(1)-aminopropylagmatine synthase
Equation: S-adenosyl 3-(methylsulfanyl)propylamine + agmatine = N(1)-(3-aminopropyl)agmatine + S-methyl-5'-thioadenosine + H(+)
Left side:
- S-adenosyl 3-(methylsulfanyl)propylamine [S-adenosylmethioninaminium]: CHEBI:57443; formula C14H24N6O3S, charge 2; SMILES C[S+](CCC[NH3+])C[C@H]1O[C@@H](n2cnc3c(N)ncnc32)[C@H](O)[C@@H]1O
- agmatine [agmatinium(2+)]: CHEBI:58145; formula C5H16N4, charge 2; SMILES NC(=[NH2+])NCCCC[NH3+]
Right side:
- N(1)-(3-aminopropyl)agmatine [N1-aminopropylagmatine(3+)]: CHEBI:64335; formula C8H24N5, charge 3; SMILES NC(=[NH2+])NCCCC[NH2+]CCC[NH3+]
- S-methyl-5'-thioadenosine [5'-S-methyl-5'-thioadenosine]: CHEBI:17509; formula C11H15N5O3S, charge 0; SMILES CSC[C@H]1O[C@@H](n2cnc3c(N)ncnc32)[C@H](O)[C@@H]1O
- H(+) [hydron]: CHEBI:15378; formula H, charge 1; SMILES [H+]
Reaction SMILES (left to right): C[S+](CCC[NH3+])C[C@H]1O[C@@H](N2C=NC3=C2N=CN=C3N)[C@H](O)[C@@H]1O.NC(=[NH2+])NCCCC[NH3+]>>NC(=[NH2+])NCCCC[NH2+]CCC[NH3+].CSC[C@H]1O[C@@H](N2C=NC3=C2N=CN=C3N)[C@H](O)[C@@H]1O.[H+]
Status: approved, chemically balanced.
Gene Ontology function: GO:0043919 agmatine aminopropyltransferase activity
Cross-references: MetaCyc RXN-12514; KEGG R10338

Enzymes curated in Swiss-Prot (3 proteins, 3 organisms):
- Pyrococcus furiosus (strain ATCC 43587 / DSM 3638 / JCM 8422 / Vc1): speE, Polyamine aminopropyltransferase (Q8U4G1; experimental; PMID:17545282)
- Thermococcus kodakarensis (strain ATCC BAA-918 / JCM 12380 / KOD1) (Pyrococcus kodakaraensis (strain KOD1)): speE, Polyamine aminopropyltransferase (Q5JFG9; experimental; PMID:20675472)
- Thermus thermophilus (strain ATCC 27634 / DSM 579 / HB8): speE, Polyamine aminopropyltransferase (Q5SK28; experimental; PMID:15983049, PMID:21458463)

Literature: PMID:15983049, PMID:17545282
